Organism: Homo sapiens
Source: CORUM
Purification: coimmunoprecipitation
Reference: PMID 15286082

Subunits (4):
- APH1B (aph-1B gamma-secretase subunit): Gamma-secretase subunit APH-1B
- NCSTN (nicastrin): Nicastrin
- PSEN2 (presenilin 2): Presenilin-2
- PSENEN (presenilin enhancer, gamma-secretase subunit): Gamma-secretase subunit PEN-2

Complex: Gamma-secretase complex (APH1B, PSEN2, PSENEN, NCSTN)
Proteolytic cleavage within the hydrophobic transmembrane domains of Notch and APP are intimately associated with a multimeric gamma-secretase complex that contains the presenilin-1 or presenilin-2 and the membrane glycoprotein nicastrin. Three variants of APH1 (APH1A short, APH1A long and APH1B) as well as two presenilin variants (PSEN1 and PSEN2) allow the formation of six different gamma-secretase complexes.
Functions: Golgi apparatus; plasma membrane; Notch signaling pathway; protein processing; signaling; regulation of DNA-binding transcription factor activity
